One subsystem of iEcDH1_1363, a genome-scale metabolic model of Escherichia coli DH1: 4 reactions and 2 genes.
The model file names no subsystems; reactions are grouped by the subsystem or pathway that their identifiers have in BiGG, VMH, KEGG or MetaCyc, so a group may be only a fragment of its pathway.

reaction | equation | compartment | EC | gene rule | PMID
E. coli biomass objective function (iJO1366) - WT - with 53.95 GAM estimate | 0.000223 10-Formyltetrahydrofolate [cytosol] + 0.000223 2-Demethylmenaquinol 8 [cytosol] + 2.5e-05 [2Fe-2S] iron-sulfur cluster [cytosol] + 0.000248 [4Fe-4S] iron-sulfur cluster [cytosol] + 0.000223 5-Methyltetrahydrofolate [cytosol] + 0.000279 Acetyl-CoA [cytosol] + 0.000223 Adenosylcobalamin [cytosol] + 0.499149 L-Alanine [cytosol] + 0.000223 S-Adenosyl-L-methionine [cytosol] + 0.28742 L-Arginine [cytosol] + 0.234232 L-Asparagine [cytosol] + 0.234232 L-Aspartate [cytosol] + 54.12 ATP [cytosol] + 0.000116 Bis-molybdopterin guanine dinucleotide [cytosol] + 2e-06 Biotin [cytosol] + 0.004952 Calcium [cytosol] + 0.000223 Chorismate [cytosol] + 0.004952 Chloride [cytosol] + 0.002944 Cardiolipin (tetrahexadecanoyl, n-C16:0) [periplasm] + 0.00229 Cardiolipin (tetrahexadec-9-enoyl, n-C16:1) [periplasm] + 0.00118 Cardiolipin (tetraoctadec-11-enoyl, n-C18:1) [periplasm] + 0.000168 CoA [cytosol] + 2.4e-05 Co2+ [cytosol] + 0.008151 Core oligosaccharide lipid A [extracellular space] + 0.129799 CTP [cytosol] + 0.000674 Copper [cytosol] + 0.088988 L-Cysteine [cytosol] + 0.024805 DATP [cytosol] + 0.025612 DCTP [cytosol] + 0.025612 DGTP [cytosol] + 0.024805 DTTP [cytosol] + 0.000223 Enterochelin [cytosol] + 0.000223 FAD [cytosol] + 0.006388 Fe2+ [cytosol] + 0.007428 Iron (Fe3+) [cytosol] + 0.255712 L-Glutamine [cytosol] + 0.255712 L-Glutamate [cytosol] + 0.595297 Glycine [cytosol] + 0.154187 Glycogen [cytosol] + 0.000223 Reduced glutathione [cytosol] + 0.209121 GTP [cytosol] + 48.7529 H2O [cytosol] + 0.000223 Heme O [cytosol] + 0.092056 L-Histidine [cytosol] + 0.282306 L-Isoleucine [cytosol] + 0.18569 Potassium [cytosol] + 0.437778 L-Leucine [cytosol] + 3e-06 Lipoate (protein bound) [cytosol] + 0.333448 L-Lysine [cytosol] + 3.1e-05 Malonyl CoA [cytosol] + 0.149336 L-Methionine [cytosol] + 0.008253 Magnesium [cytosol] + 0.000223 5,10-Methylenetetrahydrofolate [cytosol] + 0.000658 Manganese [cytosol] + 7e-06 Molybdate [cytosol] + 7e-06 Molybdopterin cytosine dinucleotide [cytosol] + 7e-06 Molybdopterin guanine dinucleotide [cytosol] + 0.000223 Menaquinol 8 [cytosol] + 0.001345 Two linked disacharide tripeptide murein units (uncrosslinked, middle of chain) [periplasm] + 0.000605 Two disacharide linked murein units, tripeptide crosslinked tetrapeptide (A2pm->D-ala) (middle of chain) [periplasm] + 0.005381 Two linked disacharide tetrapeptide murein units (uncrosslinked, middle of chain) [periplasm] + 0.005448 Two disacharide linked murein units, tetrapeptide corsslinked tetrapeptide (A2pm->D-ala) (middle of chain) [periplasm] + 0.000673 Three disacharide linked murein units (tetrapeptide crosslinked tetrapeptide (A2pm->D-ala) & tetrapeptide corsslinked tetrapeptide (A2pm->D-ala)) (middle of chain) [periplasm] + 0.001787 NAD+ [cytosol] + 4.5e-05 NADH [cytosol] + 0.000112 NADP+ [cytosol] + 0.000335 NADPH [cytosol] + 0.012379 Ammonium [cytosol] + 0.000307 Nickel [cytosol] + 0.012366 Phosphatidylethanolamine (dihexadecanoyl, n-C16:0) [cytosol] + 0.031798 Phosphatidylethanolamine (dihexadecanoyl, n-C16:0) [periplasm] + 0.009618 Phosphatidylethanolamine (dihexadec-9enoyl, n-C16:1) [cytosol] + 0.024732 Phosphatidylethanolamine (dihexadec-9enoyl, n-C16:1) [periplasm] + 0.004957 Phosphatidylethanolamine (dioctadec-11-enoyl, n-C18:1) [cytosol] + 0.012747 Phosphatidylethanolamine (dioctadec-11-enoyl, n-C18:1) [periplasm] + 0.005707 Phosphatidylglycerol (dihexadecanoyl, n-C16:0) [cytosol] + 0.004892 Phosphatidylglycerol (dihexadecanoyl, n-C16:0) [periplasm] + 0.004439 Phosphatidylglycerol (dihexadec-9-enoyl, n-C16:1) [cytosol] + 0.003805 Phosphatidylglycerol (dihexadec-9-enoyl, n-C16:1) [periplasm] + 0.002288 Phosphatidylglycerol (dioctadec-11-enoyl, n-C18:1) [cytosol] + 0.001961 Phosphatidylglycerol (dioctadec-11-enoyl, n-C18:1) [periplasm] + 0.180021 L-Phenylalanine [cytosol] + 0.000223 Protoheme [cytosol] + 0.214798 L-Proline [cytosol] + 0.03327 Putrescine [cytosol] + 0.000223 Pyridoxal 5'-phosphate [cytosol] + 0.000223 Ubiquinol-8 [cytosol] + 0.000223 Riboflavin [cytosol] + 0.209684 L-Serine [cytosol] + 0.000223 Siroheme [cytosol] + 0.004126 Sulfate [cytosol] + 0.006744 Spermidine [cytosol] + 9.8e-05 Succinyl-CoA [cytosol] + 0.000223 5,6,7,8-Tetrahydrofolate [cytosol] + 0.000223 Thiamine diphosphate [cytosol] + 0.246506 L-Threonine [cytosol] + 0.055234 L-Tryptophan [cytosol] + 0.133993 L-Tyrosine [cytosol] + 5.5e-05 Undecaprenyl diphosphate [cytosol] + 0.140101 UTP [cytosol] + 0.411184 L-Valine [cytosol] + 0.000324 Zinc [cytosol] => 53.95 ADP [cytosol] + 53.95 H+ [cytosol] + 53.9459 Phosphate [cytosol] + 0.749831 Diphosphate [cytosol] | several | - | - | -
E. coli biomass objective function (iJO1366) - core - with 53.95 GAM estimate | 0.000223 10-Formyltetrahydrofolate [cytosol] + 2.6e-05 [2Fe-2S] iron-sulfur cluster [cytosol] + 0.000223 2-Octaprenyl-6-hydroxyphenol [cytosol] + 0.00026 [4Fe-4S] iron-sulfur cluster [cytosol] + 0.513689 L-Alanine [cytosol] + 0.000223 S-Adenosyl-L-methionine [cytosol] + 0.295792 L-Arginine [cytosol] + 0.241055 L-Asparagine [cytosol] + 0.241055 L-Aspartate [cytosol] + 54.1248 ATP [cytosol] + 0.000122 Bis-molybdopterin guanine dinucleotide [cytosol] + 2e-06 Biotin [cytosol] + 0.005205 Calcium [cytosol] + 0.005205 Chloride [cytosol] + 0.000576 CoA [cytosol] + 2.5e-05 Co2+ [cytosol] + 0.133508 CTP [cytosol] + 0.000709 Copper [cytosol] + 0.09158 L-Cysteine [cytosol] + 0.026166 DATP [cytosol] + 0.027017 DCTP [cytosol] + 0.027017 DGTP [cytosol] + 0.026166 DTTP [cytosol] + 0.000223 FAD [cytosol] + 0.006715 Fe2+ [cytosol] + 0.007808 Iron (Fe3+) [cytosol] + 0.26316 L-Glutamine [cytosol] + 0.26316 L-Glutamate [cytosol] + 0.612638 Glycine [cytosol] + 0.215096 GTP [cytosol] + 48.6015 H2O [cytosol] + 0.094738 L-Histidine [cytosol] + 0.290529 L-Isoleucine [cytosol] + 0.195193 Potassium [cytosol] + 0.019456 KDO(2)-lipid IV(A) [extracellular space] + 0.450531 L-Leucine [cytosol] + 0.343161 L-Lysine [cytosol] + 0.153686 L-Methionine [cytosol] + 0.008675 Magnesium [cytosol] + 0.000223 5,10-Methylenetetrahydrofolate [cytosol] + 0.000691 Manganese [cytosol] + 7e-06 Molybdate [cytosol] + 0.013894 Two disacharide linked murein units, pentapeptide crosslinked tetrapeptide (A2pm->D-ala) (middle of chain) [periplasm] + 0.001831 NAD+ [cytosol] + 0.000447 NADP+ [cytosol] + 0.013013 Ammonium [cytosol] + 0.000323 Nickel [cytosol] + 0.017868 Phosphatidylethanolamine (dihexadecanoyl, n-C16:0) [cytosol] + 0.045946 Phosphatidylethanolamine (dihexadecanoyl, n-C16:0) [periplasm] + 0.054154 Phosphatidylethanolamine (dihexadec-9enoyl, n-C16:1) [cytosol] + 0.02106 Phosphatidylethanolamine (dihexadec-9enoyl, n-C16:1) [periplasm] + 0.185265 L-Phenylalanine [cytosol] + 0.000223 Protoheme [cytosol] + 0.221055 L-Proline [cytosol] + 0.000223 Pyridoxal 5'-phosphate [cytosol] + 0.000223 Riboflavin [cytosol] + 0.215792 L-Serine [cytosol] + 0.000223 Siroheme [cytosol] + 0.004338 Sulfate [cytosol] + 0.000223 5,6,7,8-Tetrahydrofolate [cytosol] + 0.000223 Thiamine diphosphate [cytosol] + 0.253687 L-Threonine [cytosol] + 0.056843 L-Tryptophan [cytosol] + 0.137896 L-Tyrosine [cytosol] + 5.5e-05 Undecaprenyl diphosphate [cytosol] + 0.144104 UTP [cytosol] + 0.423162 L-Valine [cytosol] + 0.000341 Zinc [cytosol] => 53.95 ADP [cytosol] + 53.95 H+ [cytosol] + 53.9457 Phosphate [cytosol] + 0.773903 Diphosphate [cytosol] | several | - | - | -
ATP maintenance requirement | ATP + H2O => ADP + H+ + Phosphate | cytosol | 3.6.1.5, 3.6.3.34, 3.6.3.20, 3.6.3.53, 3.6.3.8, 3.6.3.32, 3.6.4.12, 3.6.3.48, 3.6.3.40, 3.6.3.9, 3.6.3.23, 3.6.3.22, 3.6.3.54, 3.6.3.1, 3.6.1.8, 3.6.3.29, 3.6.3.17, 3.6.3.50, 3.6.3.39, 3.6.3.19, 3.6.3.4, 3.6.3.35, 3.6.3.16, 3.6.4.4, 3.6.3.37, 3.6.4.8, 3.6.3.31, 3.6.3.6, 3.6.4.5, 3.6.3.52, 3.6.3.2, 3.6.3.14, 3.6.3.51, 3.6.3.25, 3.6.3.38, 3.6.3.33, 3.6.3.43, 3.6.4.10, 3.6.4.13, 3.6.3.3, 3.6.3.10, 3.6.3.24, 3.6.3.44, 3.6.3.15, 3.6.3.5, 3.6.1.3, 3.6.1.15, 3.6.4.2, 3.6.4.3, 3.6.3.42, 3.6.3.11, 3.6.3.28, 3.6.3.30, 3.6.4.1, 3.6.4.11, 3.6.3.47, 3.6.4.6, 3.6.3.36, 3.6.3.21, 3.6.3.12, 3.6.3.18, 3.6.3.26, 3.6.3.27, 3.6.3.7, 3.6.4.9, 3.6.4.7, 3.6.3.46, 3.6.3.41, 3.6.3.49 | - | -
Nucleoside-triphosphatase (ATP) | ATP + H2O => ADP + H+ + Phosphate | cytosol | 3.6.1.5, 3.6.3.34, 3.6.3.20, 3.6.3.53, 3.6.3.8, 3.6.3.32, 3.6.4.12, 3.6.3.48, 3.6.3.40, 3.6.3.9, 3.6.3.23, 3.6.3.22, 3.6.3.54, 3.6.3.1, 3.6.1.8, 3.6.3.29, 3.6.3.17, 3.6.3.50, 3.6.3.39, 3.6.3.19, 3.6.3.4, 3.6.3.35, 3.6.3.16, 3.6.4.4, 3.6.3.37, 3.6.4.8, 3.6.3.31, 3.6.3.6, 3.6.4.5, 3.6.3.52, 3.6.3.2, 3.6.3.14, 3.6.3.51, 3.6.3.25, 3.6.3.38, 3.6.3.33, 3.6.3.43, 3.6.4.10, 3.6.4.13, 3.6.3.3, 3.6.3.10, 3.6.3.24, 3.6.3.44, 3.6.3.15, 3.6.3.5, 3.6.1.3, 3.6.1.15, 3.6.4.2, 3.6.4.3, 3.6.3.42, 3.6.3.11, 3.6.3.28, 3.6.3.30, 3.6.4.1, 3.6.4.11, 3.6.3.47, 3.6.4.6, 3.6.3.36, 3.6.3.21, 3.6.3.12, 3.6.3.18, 3.6.3.26, 3.6.3.27, 3.6.3.7, 3.6.4.9, 3.6.4.7, 3.6.3.46, 3.6.3.41, 3.6.3.49 | EcDH1_2976 or EcDH1_3829 | -

Genes: EcDH1_2976, EcDH1_3829

Subsystem: Biomass and maintenance functions